Receptor: Tnfsf4
Organism: Mus musculus
Protein name: Tumor necrosis factor ligand superfamily member 4

Ligands in cell-cell communication lists:
- Traf2 (TNF receptor-associated factor 2): listed by Baccin 2020, OmniPath ligrecextra; most lists have ligand and receptor the other way round; membrane ligand; curators' verdict: not expressed; PMID 16713569, 9418902
- B1ASL3: listed by OmniPath ligrecextra; PMID 8076595, 16905106, 12134113
- Tnfrsf4 (Tumor necrosis factor receptor superfamily member 4): listed by Baccin 2020; most lists have ligand and receptor the other way round; membrane ligand; curators' verdict: not expressed